MNXR177557: acetyl-S-ACP:malonate ACP-SH transferase

Reaction: H(+) + acetate + a malonyl-[holo malonate decarboxylase acyl-carrier protein] = Malonate-Decarboxylases-Acetyl-Form + malonate
Mass and charge balanced.
Compounds:
- H(+) (MNXM1; mnx:PROTON), H, charge 1, SMILES [H+]
- acetate (MNXM26; chebi:30089), C2H3O2, charge -1, SMILES CC(=O)[O-]
- a malonyl-[holo malonate decarboxylase acyl-carrier protein] (MNXM7505; metacycM:Malonate-Decarboxylases-Malonyl-Form), C32H45N8O24P3S*2, charge -4, SMILES [*]N[C@@H](COP(=O)([O-])OC[C@H]1O[C@H](O[C@@H]2[C@H](O)[C@@H](COP(=O)([O-])OP(=O)([O-])OCC(C)(C)[C@@H](O)C(=O)NCCC(=O)NCCSC(=O)CC(=O)[O-])O[C@H]2N2C=NC3=C2N=CN=C3N)[C@H](O)[C@@H]1O)C([*])=O
- Malonate-Decarboxylases-Acetyl-Form (MNXM730567; seedM:cpd27487), C31H47N8O22P3S*2, charge -2, SMILES [*][NH2+][C@@H](COP(=O)([O-])OC[C@H]1O[C@H](O[C@@H]2[C@H](O)[C@@H](COP(=O)([O-])OP(=O)([O-])OCC(C)(C)[C@@H](O)C(=O)NCCC(=O)NCCSC(C)=O)O[C@H]2N2C=NC3=C(N)N=CN=C32)[C@H](O)[C@@H]1O)C([*])=O
- malonate (MNXM730881; chebi:15792), C3H2O4, charge -2, SMILES O=C([O-])CC(=O)[O-]
EC numbers: 2.3.1.187 (acetyl-S-ACP:malonate ACP transferase)

The same reaction in each source database:
- ModelSEED rxn25792 (acetyl-S-ACP:malonate ACP-SH transferase; ACP transferase; MadA; MdcA; RXN-9729.c; acetyl-S-ACP:malonate ACP transferase; acetyl-S-acyl carrier protein:malonate acyl carrier protein-SH transferase; acetyl-S-acyl-carrier protein:malonate acyl-carrier-protein-transferase; acetyl-[acyl-carrier-protein]:malonate S-[acyl-carrier-protein]transferase; malonate/acetyl-CoA transferase; malonate:ACP transferase): Malonate + Malonate-Decarboxylases-Acetyl-Form = Acetate + Malonate-Decarboxylases-Malonyl-Form
